OptFlux repository model iOD907: Glycine, serine and threonine metabolism and Glyoxylate and dicarboxylate metabolism and Methane metabolism
Organism: Kluyveromyces lactis NRRL Y-1140
2 reactions and 1 gene.

1. R01388 C3 (D-Glycerate+NAD+<=>Hydroxypyruvate+NADH+H+) (01820), EC 1.1.1.26, 1.1.1.29, 1.1.1.81
   C00258 D-Glycerate + C00003 NAD+ ⇌ C00004 NADH + C00080 H+ + C00168 Hydroxypyruvate  (cytoplasmic)
   Genes: GOR1_KLULA_KLLA0C02167g
   KEGG R01388

2. R01388 C4 (D-Glycerate+NAD+<=>Hydroxypyruvate+NADH+H+) (01834), EC 1.1.1.26
   C00258 D-Glycerate + C00003 NAD+ ⇌ C00004 NADH + C00080 H+ + C00168 Hydroxypyruvate  (mitochondrial)
   Genes: GOR1_KLULA_KLLA0C02167g
   KEGG R01388